phytoceramide amidohydrolase
KEGG reaction R06528

[Equation]
Phytoceramide + H2O <=> Fatty acid + Phytosphingosine

[Compounds]
- H2O (C00001, H2O)
- Fatty acid (C00162, CHO2R)
- Phytosphingosine (C12144, C18H39NO3)
- Phytoceramide (C12145, C19H38NO4R)

[Substrate-product pairs]
- Phytosphingosine / Phytoceramide (RC00064)
- Fatty acid / Phytoceramide (RC00328)

[Pathways]
- Sphingolipid metabolism (map00600)
- Metabolic pathways (map01100)

[Enzymes]
- ceramidase (EC 3.5.1.23)

[Orthologs]
- phytoceramidase (YPC1, K05848): budding yeast YPC1
- acid ceramidase (ASAH1, K12348): human ASAH1
- neutral ceramidase (ASAH2, K12349): human ASAH2; Arabidopsis AT1G07380, AT2G38010, AT5G58980

[Comment]
- YPC1, YDC1
